MNXR155299: Cardiolipin Synthase lactis specific

Reaction: Cardiolipin lactis specific + 100 glycerol = 2 Phospatidylglycerol Lactis specific
Not balanced or not checked.
Compounds:
- Cardiolipin lactis specific (MNXM1092716; biggM:clpn_LLA)
- glycerol (MNXM89612; chebi:17754), C3H8O3, charge 0, SMILES OCC(O)CO
- Phospatidylglycerol Lactis specific (MNXM1093946; biggM:pg_LLA)

The same reaction in each source database:
- BiGG CLPNS_LLA (Cardiolipin Synthase lactis specific): Glycerol + 0.01 Cardiolipin  lactis specific = 0.02 Phospatidylglycerol  Lactis specific
